3 a ubiquinol(in) + nitrite(out) + 2 H(+)(out) = 3 a ubiquinone(in) + NH4(+)(out) + 2 H2O(out)
Rhea reaction RHEA:29151

Left side:
- 3 x a ubiquinol (inside): POLYMER:9566; formula C9H12O4(C5H8)n, charge (0)(0)n; polymer of CHEBI:17976
- nitrite (outside): CHEBI:16301; formula NO2, charge -1; SMILES O=N[O-]
- 2 x H(+) [hydron] (outside): CHEBI:15378; formula H, charge 1; SMILES [H+]
Right side:
- 3 x a ubiquinone (inside): POLYMER:9565; formula C9H10O4(C5H8)n, charge (0)(0)n; polymer of CHEBI:16389
- NH4(+) [ammonium] (outside): CHEBI:28938; formula H4N, charge 1; SMILES [NH4+]
- 2 x H2O [water] (outside): CHEBI:15377; formula H2O, charge 0; SMILES O
Status: approved, transport across a membrane, chemically balanced.

Literature: PMID:8534676
